Nuclear events mediated by NFE2L2

Organism: Homo sapiens
Source: Reactome R-HSA-9759194

In response to chemical and other stressors, the constitutive degradation of NFE2L2 by the KEAP1:CUL3:26S proteasome system is disrupted, allowing NFE2L2 to accumulate. Stabilized NFE2L2 translocates to the nucleus where it binds to antioxidant response elements (AREs) in the promoters and enhancers of target genes to upregulate their expression (reviewed in Baird and Yamamoto, 2020).
PMID: 32284348

Part of: KEAP1-NFE2L2 pathway
Sub-pathways:
- NFE2L2 regulating ER-stress associated genes
- NFE2L2 regulates pentose phosphate pathway genes
- NFE2L2 regulating MDR associated enzymes
- NFE2L2 regulating anti-oxidant/detoxification enzymes
- NFE2L2 regulating inflammation associated genes
- Regulation of NFE2L2 gene expression
- GSK3B and BTRC:CUL1-mediated-degradation of NFE2L2
- NFE2L2 regulating tumorigenic genes
- NFE2L2 regulating TCA cycle genes

Steps, following the curated links (steps without a link are placed after those that make their inputs):

Step 1: NFE2L2 binds CREBBP,EP300
Equation: p-NFE2L2 + CBP/p300 → p-NFE2L2:CREBBP,EP300
Location: nucleoplasm
NFE2L2 binds to CREBBP (also known as CBP, Creb-binding partner) and EP300 (p300) as assessed by co-immunoprecipitation and pulldown experiments. The interaction is mediated by the Neh5 domain of NFE2L2 and the C-terminal residues 1725-2414 of EP300. Both EP300 and CREBBP are able to acetylate NFE2L2 in vitro and in vivo leading to enhanced DNA-binding and transcriptional activation at some but not all NFE2L2-dependent promoters (Sun et al, 2009).
Where:
  p-NFE2L2 = any of p-S,T-NFE2L2, p-S40-NFE2L2
  p-S,T-NFE2L2: with O-phospho-L-serine, O-phospho-L-threonine
  p-S40-NFE2L2: with O-phospho-L-serine at 40
  CBP/p300 = any of CREBBP, EP300
  p-NFE2L2:CREBBP,EP300 = complex of p-NFE2L2, CBP/p300
PMID: 19273602
Follows, from another pathway: NRF2 translocates into nucleus (in KEAP1-NFE2L2 pathway)
Next: step 2, step 5
Leads on, in another pathway, to: NFE2L2 binding to CD274 gene (in Regulation of PD-L1(CD274) transcription)

Step 2: CREBBP, EP300 acetylates NFE2L2
Equation: 18 Ac-CoA + p-NFE2L2:CREBBP,EP300 → 18 CoA + p-AcK-NFE2L2:CREBBP, EP300
Location: nucleoplasm
Catalyst: p-NFE2L2:CREBBP,EP300, protein N-acetyltransferase activity (active unit: CBP/p300)
Inhibitors (-): p-NFE2L2:CREBBP,EP300;p14ARF (active unit: p14ARF (CDKN2A))
NFE2L2 is acetylated by EP300 and CREBBP in vitro and in vivo. Acetylation occurs primarily at 18 residues in the N-terminal DNA-binding domain of Neh1, and increases (but is not absolutely required for) the transcriptional activity of NFE2L2 at some target promoters (Sun et al, 2009).
Where:
  Ac-CoA = acetyl-CoA(4-)
  CoA = coenzyme A(4-)
  p-AcK-NFE2L2:CREBBP, EP300 = complex of p-AcK-NFE2L2, CBP/p300
  p-AcK-NFE2L2 = any of p-S,T-18 AcK-NFE2L2, p-S40-18 AcK-NFE2L2
  p-S,T-18 AcK-NFE2L2: with O-phospho-L-serine, O-phospho-L-threonine, N6-acetyl-L-lysine at 438, N6-acetyl-L-lysine at 443, N6-acetyl-L-lysine at 445, N6-acetyl-L-lysine at 462, N6-acetyl-L-lysine at 472, N6-acetyl-L-lysine at 487, N6-acetyl-L-lysine at 506, N6-acetyl-L-lysine at 508, N6-acetyl-L-lysine at 516, N6-acetyl-L-lysine at 518, N6-acetyl-L-lysine at 533, N6-acetyl-L-lysine at 536, N6-acetyl-L-lysine at 538, N6-acetyl-L-lysine at 541, N6-acetyl-L-lysine at 543, N6-acetyl-L-lysine at 548, N6-acetyl-L-lysine at 554, N6-acetyl-L-lysine at 555
  p-S40-18 AcK-NFE2L2: with O-phospho-L-serine at 40, N6-acetyl-L-lysine at 438, N6-acetyl-L-lysine at 443, N6-acetyl-L-lysine at 445, N6-acetyl-L-lysine at 462, N6-acetyl-L-lysine at 472, N6-acetyl-L-lysine at 487, N6-acetyl-L-lysine at 506, N6-acetyl-L-lysine at 508, N6-acetyl-L-lysine at 516, N6-acetyl-L-lysine at 518, N6-acetyl-L-lysine at 533, N6-acetyl-L-lysine at 536, N6-acetyl-L-lysine at 538, N6-acetyl-L-lysine at 541, N6-acetyl-L-lysine at 543, N6-acetyl-L-lysine at 548, N6-acetyl-L-lysine at 554, N6-acetyl-L-lysine at 555
  p-NFE2L2:CREBBP,EP300;p14ARF = complex of p-NFE2L2:CREBBP,EP300, p14ARF (CDKN2A)
PMID: 19273602
Next: step 3
Leads on, in another pathway, to: AcK-NFE2L2 and MAFK bind the GSTA1 gene (in NFE2L2 regulating anti-oxidant/detoxification enzymes); AcK-NFE2L2 binds the GCLM gene (in NFE2L2 regulating anti-oxidant/detoxification enzymes); AcK- NFE2L2, MAFG and CREBBP, EP300 bind the G6PD (in NFE2L2 regulates pentose phosphate pathway genes); AcK-NFE2L2 binds the AREG gene (in NFE2L2 regulating tumorigenic genes); AcK-NFE2L2 binds the TXNRD1 promoter (in NFE2L2 regulating anti-oxidant/detoxification enzymes); AcK-NFE2L2 binds the EGF gene (in NFE2L2 regulating tumorigenic genes); AcK-NFE2L2 binds the ATF4 gene (in NFE2L2 regulating ER-stress associated genes); AcK-NFE2L2 binds the NOTCH1 gene (in NFE2L2 regulating tumorigenic genes); AcK-NFE2L2 binds the TXN gene (in NFE2L2 regulating anti-oxidant/detoxification enzymes); AcK-NFE2L2 binds the ABCC3 gene (in NFE2L2 regulating MDR associated enzymes); AcK-NFE2L2 binds the ABCC1 gene (in NFE2L2 regulating MDR associated enzymes); NFE2L2 binds the PGD gene (in NFE2L2 regulates pentose phosphate pathway genes); AcK-NFE2L2 and ATF4 bind the SLC7A11 gene (in NFE2L2 regulating anti-oxidant/detoxification enzymes); AcK-NFE2L2 binds the CCL2 gene (in NFE2L2 regulating inflammation associated genes); AcK-NFE2L2 binds the ABCG2 gene (in NFE2L2 regulating MDR associated enzymes); AcK-NFE2L2 binds the ABCF2 gene (in NFE2L2 regulating MDR associated enzymes); AcK-NFE2L2 binds the GCLC gene (in NFE2L2 regulating anti-oxidant/detoxification enzymes); AcK-NFE2L2 binds the SOD3 gene (in NFE2L2 regulating anti-oxidant/detoxification enzymes); AcK-NFE2L2 binds the PDGFA gene (in NFE2L2 regulating tumorigenic genes); AcK-NFE2L2 binds the BCL2 gene (in NFE2L2 regulating tumorigenic genes); AcK-NFE2L2, CHD6 and MAFK bind NQO1 gene (in CHD6, CHD7, CHD8, CHD9 subfamily); AcK-NFE2L2 binds the BCL2L1 gene (in NFE2L2 regulating tumorigenic genes); AcK-NFE2L2 binds the NFE2L2 gene (in Regulation of NFE2L2 gene expression)

Step 3: AcK-NFE2L2 binds the KEAP1 gene
Equation: MAFK + KEAP1 gene + p-AcK-NFE2L2:CREBBP, EP300 → NFE2L2:KEAP1 gene complex
Location: nucleoplasm
NFE2L2 (NRF2) controls its own degradation by regulating the expression and induction of the INrf2 (KEAP1) gene. The antioxidant treatment of cells led to nuclear localization and stabilization of Nrf2 and induction of INrf2 gene expression (PMID: 17925401)
Where:
  NFE2L2:KEAP1 gene complex = complex of MAFK, KEAP1 gene, p-AcK-NFE2L2:CREBBP, EP300
PMID: 17925401

Step 4: NFE2L2 dependent KEAP1 expression
Equation: KEAP1 gene [nucleoplasm] → KEAP1 [cytosol]
Activators (+): NFE2L2:KEAP1 gene complex [nucleoplasm] (active unit: p-AcK-NFE2L2:CREBBP, EP300)
NFE2L2 (NRF2) controls its own degradation by regulating the expression and induction of the INrf2 (KEAP1) gene. The antioxidant treatment of cells led to nuclear localization and stabilization of Nrf2 and induction of INrf2 gene expression (PMID: 17925401)
PMID: 17925401

Step 5: p14ARF binds NFE2L2:CREBBP, EP300
Equation: p-NFE2L2:CREBBP,EP300 + p14ARF (CDKN2A) → p-NFE2L2:CREBBP,EP300;p14ARF
Location: nucleoplasm
p14ARF binds to NFE2L2 and inhibits its CREBBP/EP300-dependent acetylation (Chen et al, 2017). Acetylation has been shown to contribute to DNA-binding and therefore transcription factor activity at some NFE2L2 target genes (Sun et al, 2009). Consistent with this, binding of p14ARF to NFE2L2 inhibits the expression of SLC7A11, an NFE2L2 target with roles in suppressing ferroptosis (Chen et al, 2017; Ishii et al, 2000; reviewed in Baird and Yamamoto, 2020; Kuang et al, 2020; Kajarabille and Latunda-Dada, 2019).
PMID: 10821856, 31597407, 32284348, 28985506, 33043019, 19273602

Step 6: NFE2L2 and MAFG bind the SQSTM1 gene
Equation: SQSTM1 gene + MAFG + p-NFE2L2 → SQSTM1 gene: p-NFE2L2:MAFG
Location: nucleoplasm
SQSTM1, also known as p62, is a cytosolic receptor for proteins destined for autophagic degradation. SQSTM1 interacts with LC3 proteins through its LC3-interacting region (LIR) to deliver cargo to the forming autophagosome (reviewed in Lamark et al, 2017).
SQSTM1 gene expression is upregulated by various cellular stressors including oxidative stress. Upregulation of SQSTM1 in response to oxidative stress is mediated by the binding of a heterodimer of MAFG and NFE2L2 to the antioxidant response element (ARE) in the promoter (Jain et al, 2020).
SQSTM1 protein in turn regulates NFE2L2 levels by competing with NFE2L2 for binding to KEAP1. KEAP1 is part of a CUL3 ubiquitin ligase complex that targets NFE2L2 for degradation: by competing for binding with KEAP1, SQSTM1 stabilizes NFE2L2. This establishes a positive feedback loop enhancing both NFE2L2 and SQSTM1 protein levels (Jain et al, 2020).
Where:
  SQSTM1 gene: p-NFE2L2:MAFG = complex of SQSTM1 gene, MAFG, p-NFE2L2
PMID: 20452972, 29233872
Follows, from another pathway: NRF2 translocates into nucleus (in KEAP1-NFE2L2 pathway)
Next: step 7

Step 7: NFE2L2-dependent SQSTM1 gene expression
Equation: SQSTM1 gene [nucleoplasm] → SQSTM1 [cytosol]
Activators (+): SQSTM1 gene: p-NFE2L2:MAFG [nucleoplasm] (active unit: p-NFE2L2, MAFG)
Expression of SQSTM1 (also known as p62) is regulated by NFE2L2 and MAFG binding to the ARE consensus sequence in the promoter (Ishii et al, 2000; Jain et al, 2010). SQSTM1 protein in turn binds the NFE2L2 negative-regulator KEAP1, thus stabilizing NFE2L2 protein levels and establishing a positive feedback loop (Jain et al, 2010; reviewed in Baird and Yamamoto, 2020).
PMID: 20452972, 32284348
Leads on, in another pathway, to: SQSTM1 oligomerizes (in KEAP1-NFE2L2 pathway); TRIM21 ubiquitinates SQSTM1 (in KEAP1-NFE2L2 pathway)

Step 8: PRKAA2 regulated nuclear export of NFE2L2
Equation: p-S,T-NFE2L2 [nucleoplasm] → p-S,T-NFE2L2 [cytosol]
Inhibitors (-): p-S,T,S558-NFE2L2 [nucleoplasm]
PRKAA2 phosphorylates NFE2L2 at the Ser558 residue (Ser550 in mouse) which is located in the canonical nuclear export signal leading to inhibition of NFE2L2 nuclear transport and enhanced nuclear retention. (Joo et al, 2016)
Where:
  p-S,T,S558-NFE2L2: with O-phospho-L-serine, O-phospho-L-threonine, O-phospho-L-serine at 558
PMID: 27161318

Step 9: PRKAA2 phosphorylates nuclear NFE2L2
Equation: p-S,T-NFE2L2 [nucleoplasm] + ATP [cytosol] → ADP [nucleoplasm] + p-S,T,S558-NFE2L2 [nucleoplasm]
Catalyst: PRKAA2 [nucleoplasm], protein serine/threonine kinase activity (EC 2.7.11.-)
PRKAA2 phosphorylates NFE2L2 at the Ser558 residue (Ser550 in mouse) which is located in the canonical nuclear export signal leading to inhibition of NFE2L2 nuclear transport and enhanced nuclear retention. (Joo et al, 2016))
PMID: 27161318
Follows, from another pathway: NRF2 translocates into nucleus (in KEAP1-NFE2L2 pathway)

Participating genes (sub-pathways included) (88): ABCC1, ABCC3, ABCF2, ABCG2, ADRM1, AREG, ATF4, BACH1, BCL2, BCL2L1, BTRC, CCL2, CDKN2A, CHD6, CREBBP, CUL1, EGF, EP300, G6PD, GCLC, GCLM, GSK3B, GSR, GSTA1, GSTA3, HMOX1, IDH1, IL8, KEAP1, MAFG, MAFK, ME1, MYC, NFE2L2, NFKB1, NOTCH1, NQO1, PDGFA, PGD, PRDX1, PRKAA2, PSMA1, PSMA2, PSMA3, PSMA4, PSMA5, PSMA6, PSMA7, PSMB1, PSMB2, PSMB3, PSMB4, PSMB5, PSMB6, PSMB7, PSMC1, PSMC2, PSMC3, PSMC4, PSMC5, PSMC6, PSMD1, PSMD11, PSMD12, PSMD13, PSMD14, PSMD2, PSMD3, PSMD6, PSMD7, PSMD8, RBX1, RELA, RPS27A, SEM1, SKP1, SLC7A11, SOD3, SP1, SQSTM1, SRXN1, TALDO1, TKT, TXN, TXNRD1, UBA52, UBB, UBC